RRM HNRPC
Organism: Homo sapiens
Source: UniProt family, family

Members (7):
1. HNRNPC, HNRNPCL1, HNRNPCL2, HNRNPCL3, HNRNPCL4, RALY, RALYL